2-hexaprenyl-3-methyl-5-hydroxy-6-methoxy-1,4-benzoquinol (cpd21868) in ModelSEED biochemistry

formula C38H58O4, charge 0, mass 578.0; SMILES COc1c(O)c(O)c(C)c(C/C=C(\C)CC/C=C(\C)CC/C=C(\C)CC/C=C(\C)CC/C=C(\C)CCC=C(C)C)c1O; InChIKey ZQXNZNKHQXLVCV-HGJBZHBGSA-N

Synonyms: 2-hexaprenyl-3-methyl-5-hydroxy-6-methoxyhydroquinone; 3-demethylubiquinol-6; 5-[(2E,6E,10E,14E,18E)-3,7,11,15,19,23-hexamethyltetracosa-2,6,10,14,18,22-hexaen-1-yl]-3-methoxy-6-methylbenzene-1,2,4-triol

MetaCyc 2-HEXAPRENYL-3-METHYL-5-HYDROXY-6-METHOX; ChEBI 64253

Formed in:
- O2 + 2-hexaprenyl-3-methyl-6-methoxy-1,4-benzoquinol + Donor-H2 <=> H2O + 2-hexaprenyl-3-methyl-5-hydroxy-6-methoxy-1,4-benzoquinol + Acceptor (rxn26751, EC 1.14.-.-)
- 2 NADPH + 2 O2 + 2 S-Adenosyl-L-methionine + H+ + all-trans-Hexaprenyl diphosphate + 2,4-dihydroxybenzoate => 2 H2O + 2 NADP + CO2 + PPi + 2 S-Adenosyl-homocysteine + 2-hexaprenyl-3-methyl-5-hydroxy-6-methoxy-1,4-benzoquinol (rxn40868)
Consumed in:
- S-Adenosyl-L-methionine + 2-hexaprenyl-3-methyl-5-hydroxy-6-methoxy-1,4-benzoquinol <=> S-Adenosyl-homocysteine + H+ + Ubiquinol-6 (rxn26731, EC 2.1.1.64)